MNXR124025: acetylmaltose export

Reaction: 1-O-acetyl-alpha-maltose [side 1] = 1-O-acetyl-alpha-maltose [side 2]
Mass and charge balanced. Transport between compartments.
Compounds:
- 1-O-acetyl-alpha-maltose (MNXM165495; chebi:2411), C14H24O12, charge 0, SMILES CC(=O)O[C@H]1O[C@H](CO)[C@@H](O[C@H]2O[C@H](CO)[C@@H](O)[C@H](O)[C@H]2O)[C@H](O)[C@H]1O

The same reaction in each source database:
- MetaCyc TRANS-RXN0-473 (acetylmaltose export): 1-O-acetyl-alpha-maltose [inside] => 1-O-acetyl-alpha-maltose [outside]
